An enzyme

## Reaction
  5-carboxymethyl-2-hydroxymuconate semialdehyde + H2O + NAD+ = 5-carboxymethyl-2-hydroxymuconate + NADH + 2 H+

## Reactions in KEGG
  2-Hydroxy-5-carboxymethylmuconate semialdehyde + NAD+ + H2O <=> 5-Carboxymethyl-2-hydroxymuconate + NADH + H+ (R04418)

## Substrates
  5-carboxymethyl-2-hydroxymuconate semialdehyde; H2O; NAD+

## Products
  5-carboxymethyl-2-hydroxymuconate; NADH; H+

## Pathways
  Tyrosine metabolism (map00350)
  Metabolic pathways (map01100)
  Microbial metabolism in diverse environments (map01120)

Name of this enzyme: 5-carboxymethyl-2-hydroxymuconic-semialdehyde dehydrogenase
EC 1.2.1.60
Class: Oxidoreductases > Acting on the aldehyde or oxo group of donors > With NAD+ or NADP+ as acceptor
Systematic name: 5-carboxymethyl-2-hydroxymuconic-semialdehyde:NAD+ oxidoreductase
Also called: carboxymethylhydroxymuconic semialdehyde dehydrogenase

## Comment
  Involved in the tyrosine degradation pathway in Arthrobacter sp.

## Orthologs
  5-carboxymethyl-2-hydroxymuconic-semialdehyde dehydrogenase (hpaE, hpcC, K00151)

## History
  EC 1.2.1.60 created 2000

## References
  Blakley ER. The catabolism of L-tyrosine by an Arthrobacter sp. Can J Microbiol 23:1128-39 (1977) PMID:20216
  Alonso JM and Garrido-Pertierra A. Carboxymethylhydroxymuconic semialdehyde dehydrogenase in the 4-hydroxyphenylacetate catabolic pathway of Escherichia coli. Biochim Biophys Acta 719:165-7 (1982) PMID:6756482
  Cooper RA and Skinner MA. Catabolism of 3- and 4-hydroxyphenylacetate by the 3,4-dihydroxyphenylacetate pathway in Escherichia coli. J Bacteriol 143:302-6 (1980) PMID:6995433
  Garrido-Peritierra A and Cooper RA. Identification and purification of distinct isomerase and decarboxylase enzymes involved in the 4-hydroxyphenylacetate catabolic pathway of Escherichia coli. Eur J Biochem 117:581-4 (1981) PMID:7026235
